Relations of Homo sapiens IL1RL2 in Comparative Toxicogenomics Database, through Pathway Commons
This database curates links between chemicals and genes. Its gene-to-gene pairs are inferred by rule, often only because both genes are linked to the same chemical, so the cited papers may not show a direct effect.

IL1RL2 is affected by 2-palmitoylglycerol [PMID 37199045]; CGP 52608 [PMID 28238834]; FR900359 [PMID 37730182]; Selenium [PMID 21481475]; Silver [PMID 22342292]; aristolochic acid A [PMID 33212167]; benzo[a]pyrene [PMID 27901495, 32234424]; bis(2-ethylhexyl) phthalate [PMID 31163220]; bisphenol A [PMID 31601247]; cadmium atom [PMID 21481475, 35301059]; fullerene [PMID 22342292]; fulvestrant [PMID 31601247]; titanium dioxide [PMID 22342292].
IL1RL2 is in a complex with RORA.